References for The Metastasis-associated in Colon Cancer protein 1 (MACC1) Family (TC 8.A.240)
============================================================

Gao, S., H. Zhang, X. Zhang, J. Wang, W. Bai, and B. Jiang. (2024). COX19 Is a New Target of MACC1 and Promotes Colorectal Cancer Progression by Regulating Copper Transport in Mitochondria. J Nutr 154: 381-394.
Stein, U., W. Walther, F. Arlt, H. Schwabe, J. Smith, I. Fichtner, W. Birchmeier, and P.M. Schlag. (2009). MACC1, a newly identified key regulator of HGF-MET signaling, predicts colon cancer metastasis. Nat. Med. 15: 59-67.